Asymmetric crying face association
Organism: Homo sapiens
Source: DisGeNet, disease

Members (10):
ARVCF, COMT, EYA1, GP1BB, HIRA, JMJD1C, RREB1, SEC24C, TBX1, UFD1